Pathway figure: ASD mutation-induced redox-sensitive protein signatures compromise core synaptic functions in autism
Paper: Protein signatures of oxidative stress response in a patient specific cell line model for autism. Andreas G Chiocchetti, et al. Mol Autism. 2014;5:10-10. PMC3931328, F2

Caption: ASD mutation-induced redox-sensitive protein signatures compromise core synaptic functions in autism. (A) The ribosome recruits mRNAs, encoding proteins for specific pathways (black, green, blue mRNAs). Subsets of mRNAs are under the control of the translational regulator RPL10 (orange), which itself is controlled by upstream regulators (grey). This forms a protein signature characteristic for example for mRNA and protein metabolism (black), redox-metabolism (green) and energy metabolism (blue). (B) In the presence of (mis)functional RPL10 variants (for example, RPL10[H213Q]) or other ASD variants (red crosses) regulating RPL10 the protein signatures are selectively shifted (red rectangles) resulting in alterations (change in number of the framed protein spots) of pathway-specific redox-sensitive proteins as observed here. The altered protein signature thus indicates a response to oxidative stress elicited by the ASD mutation(s). (C) In peripheral tissues, for example, a lymphoblast, deficiencies in RPL10 or upstream regulators thereof alter the redox-sensitive signature in a way which in the presence of moderate ROS (reactive oxygen species) production (small red bolt) is still able to balance cellular stress response. In particular, altered expression of the glycolytic enzyme GAPDH (blue) may be employed for redox buffering by rerouting glycolysis into the PPP (pentose phosphate pathway). This will increase reductive power to balance oxidative power caused by ROS. (D) Under conditions of high oxygen metabolism (large red bolt) as present in neural cells, redox buffering will still support basal synaptic functions, but may no longer be able to prevent oxidative damage of lipids and proteins required for cellular fine-tuning (undulations) of synaptic functions and plasticity (purple, double headed arrow). We hypothesize that the effect of different ASD-mutation induced protein signatures would drive individual autistic phenotypes with differential failure to secure correct executing of synaptic plasticity. Question marks indicate unknown individual steps. ASD, autism spectrum disorders.
